Organism: Bartonella henselae (strain ATCC 49882 / DSM 28221 / CCUG 30454 / Houston 1) (Rochalimaea henselae)

Sub-pathway: malonyl-CoA from acetyl-CoA
Step 1 of 1: Acetyl-coenzyme A carboxylase carboxyl transferase subunit beta, gene accD (BH00340), UniProt Q6G581, EC 2.1.3.15
  N(6)-carboxybiotinyl-L-lysyl-[protein] + acetyl-CoA = N(6)-biotinyl-L-lysyl-[protein] + malonyl-CoA [RHEA:54728]
  Location: Cytoplasm
  Function: Component of the acetyl coenzyme A carboxylase (ACC) complex. Biotin carboxylase (BC) catalyzes the carboxylation of biotin on its carrier protein (BCCP) and then the CO(2) group is transferred by the transcarboxylase to acetyl-CoA to form malonyl-CoA.
  Evidence for the pathway: by sequence model

Pathway: malonyl-CoA biosynthesis (lipid metabolism) in Bartonella henselae (strain ATCC 49882 / DSM 28221 / CCUG 30454 / Houston 1) (Rochalimaea henselae).
